SNIP1: pathway-derived functional interactions
Reactome functional interaction network. Organism: Homo sapiens.

- SNIP1 acts on [catalysis, same complex, shared input] AQR, BCAS2, BUD31, CCDC12, CDC5L, CRNKL1, CTNNBL1, CWC15, CWC22, CWC27, DHX16, EIF4A3, GPKOW, HSPA8, ISY1, PLRG1, PPIE, PPIL1, PPIL2, PPIL3, PRCC, PRPF19, RBM22, RNF113A, SNW1, XAB2, ZNF830.
- SNIP1 acts on [catalysis, shared input] CASC3, CWC25, DHX35, DHX38, GPATCH1, MAGOH, MAGOHB, NSRP1, PPIG, PPIL4, PPWD1, RBM8A, SYF2, UPF3B, WDR70, YJU2.
- SNIP1 acts on and is acted on by [catalysis, same complex, shared input] PQBP1, WBP11.
- SNIP1 inhibits (-) [inhibition] SMAD2, SMAD3, SMAD4.
- SNIP1 inhibits (-) and is acted on by [activation, inhibition] CITED1.
- SNIP1 is acted on by [activation, same complex] CREBBP, EP300.
- SNIP1 is acted on by [catalysis, same complex, shared input] ALYREF, CDC40, CHERP, DDX23, DDX39B, DDX42, DDX46, DDX5, DHX15, DHX9, EFTUD2, FUS, GTF2F1, GTF2F2, HNRNPA1, HNRNPA2B1, HNRNPA3, HNRNPC, HNRNPD, HNRNPF, HNRNPH1, HNRNPH2, HNRNPK, HNRNPL, HNRNPM, HNRNPR, HNRNPU, IK, MTREX, NCBP1, NCBP2, PCBP1, PCBP2, PHF5A, POLR2A, POLR2B, POLR2C, POLR2D, POLR2E, POLR2F, POLR2G, POLR2H, POLR2I, POLR2J, POLR2K, POLR2L, PRPF6, PRPF8, PTBP1, PUF60, RBM10, RBM17, RBMX, SF3A1, SF3A2, SF3A3, SF3B1, SF3B2, SF3B3, SF3B4, SF3B5, SF3B6, SMNDC1, SMU1, SNRNP200, SNRNP40, SNRPA1, SNRPB, SNRPB2, SNRPD1, SNRPD2, SNRPD3, SNRPE, SNRPF, SNRPG, SNRPN, SRRM1, SRRM2, SRRT, SRSF1, SRSF10, SRSF11, SRSF12, SRSF2, SRSF3, SRSF4, SRSF5, SRSF6, SRSF7, SRSF8, SRSF9, TCERG1, TRA2B, TXNL4A, U2AF1, U2AF1L4, U2AF2, U2SURP, YBX1.
- SNIP1 is acted on by [catalysis, shared input] LSM2, LSM3, LSM4, LSM5, LSM6, LSM7, LSM8, PPIH, PRP4K, PRPF3, PRPF31, PRPF4, PRPF40A, RBM25, RBM39, RBM42, RBM5, SART1, SNRNP27, SNRNP70, SNRPA, SNRPC, SNU13, USP39.
- SNIP1 is functionally linked, without direction, to [same complex, shared input] ACIN1, MFAP1, PNN, PRPF38A, RNPS1, SAP18, UBL5, WBP4, ZMAT2.
- SNIP1 is functionally linked, without direction, to [same complex] BUD13, RBMX2.